KCNA7
Organism: Homo sapiens
Identifier: Q96RP8
Protein name: Potassium voltage-gated channel subfamily A member 7

Regulation collected from pathway and interaction resources:
- AR (Androgen receptor) regulates transcription of KCNA7 [HTRIdb; PMID 20610535]
- E2F4 (Transcription factor E2F4) regulates transcription of KCNA7 [HTRIdb; PMID 17531812]

Intercellular roles and location: ion channel, receptor, transmembrane, transporter